Ubiquitin E3 ligase (SKP1A, SKP2, CUL1)

Organism: Homo sapiens

Subunits:
Cullin-1 (CUL1, UniProt Q13616). Core component of multiple cullin-RING-based SCF (SKP1-CUL1-F-box protein) E3 ubiquitin-protein ligase complexes, which mediate the ubiquitination of proteins involved in cell cycle progression, signal transduction and transcription. In the SCF complex, serves as a rigid scaffold that organizes the SKP1-F-box protein and RBX1 subunits. May contribute to catalysis through positioning of the substrate and the ubiquitin-conjugating enzyme. The E3 ubiquitin-protein ligase activity of the complex is dependent on the neddylation of the cullin subunit and exchange of the substrate recognition component is mediated by TIP120A/CAND1. The functional specificity of the SCF complex depends on the F-box protein as substrate recognition component. SCF(BTRC) and SCF(FBXW11) direct ubiquitination of CTNNB1 and participate in Wnt signaling. SCF(FBXW11) directs ubiquitination of phosphorylated NFKBIA. SCF(BTRC) directs ubiquitination of NFKBIB, NFKBIE, ATF4, SMAD3, SMAD4, CDC25A, FBXO5 and probably NFKB2. SCF(SKP2) directs ubiquitination of phosphorylated CDKN1B/p27kip and is involved in regulation of G1/S transition. SCF(SKP2) directs ubiquitination of ORC1, CDT1, RBL2, ELF4, CDKN1A, RAG2, FOXO1A, and probably MYC and TAL1. SCF(FBXW7) directs ubiquitination of cyclin E, NOTCH1 released notch intracellular domain (NICD), and probably PSEN1. SCF(FBXW2) directs ubiquitination of GCM1. SCF(FBXO32) directs ubiquitination of MYOD1. SCF(FBXO7) directs ubiquitination of BIRC2 and DLGAP5. SCF(FBXO33) directs ubiquitination of YBX1. SCF(FBXO1) directs ubiquitination of BCL6 and DTL but does not seem to direct ubiquitination of TP53. SCF(BTRC) mediates the ubiquitination of NFKBIA at 'Lys-21' and 'Lys-22'; the degradation frees the associated NFKB1-RELA dimer to translocate into the nucleus and to activate transcription. SCF(CCNF) directs ubiquitination of CCP110. SCF(FBXL3) and SCF(FBXL21) direct ubiquitination of CRY1 and CRY2. SCF(FBXO9) direct ubiquitination of TTI1 and TELO2. SCF(FBXO10) directs ubiquitination of BCL2.
S-phase kinase-associated protein 1 (SKP1, UniProt P63208). Essential component of the SCF (SKP1-CUL1-F-box protein) ubiquitin ligase complex, which mediates the ubiquitination of proteins involved in cell cycle progression, signal transduction and transcription. In the SCF complex, serves as an adapter that links the F-box protein to CUL1. The functional specificity of the SCF complex depends on the F-box protein as substrate recognition component. SCF(BTRC) and SCF(FBXW11) direct ubiquitination of CTNNB1 and participate in Wnt signaling. SCF(FBXW11) directs ubiquitination of phosphorylated NFKBIA. SCF(BTRC) directs ubiquitination of NFKBIB, NFKBIE, ATF4, SMAD3, SMAD4, CDC25A, FBXO5 and probably NFKB2. SCF(SKP2) directs ubiquitination of phosphorylated CDKN1B/p27kip and is involved in regulation of G1/S transition. SCF(SKP2) directs ubiquitination of ORC1, CDT1, RBL2, ELF4, CDKN1A, RAG2, FOXO1A, and probably MYC and TAL1. SCF(FBXW7) directs ubiquitination of cyclin E, NOTCH1 released notch intracellular domain (NICD), and probably PSEN1. SCF(FBXW2) directs ubiquitination of GCM1. SCF(FBXO32) directs ubiquitination of MYOD1. SCF(FBXO7) directs ubiquitination of BIRC2 and DLGAP5. SCF(FBXO33) directs ubiquitination of YBX1. SCF(FBXO11) directs ubiquitination of BCL6 and DTL but does not seem to direct ubiquitination of TP53. SCF(BTRC) mediates the ubiquitination of NFKBIA at 'Lys-21' and 'Lys-22'; the degradation frees the associated NFKB1-RELA dimer to translocate into the nucleus and to activate transcription. SCF(CCNF) directs ubiquitination of CCP110. SCF(FBXL3) and SCF(FBXL21) direct ubiquitination of CRY1 and CRY2. SCF(FBXO9) direct ubiquitination of TTI1 and TELO2. SCF(FBXO10) direct ubiquitination of BCL2.
S-phase kinase-associated protein 2 (SKP2, UniProt Q13309). Substrate recognition component of a SCF (SKP1-CUL1-F-box protein) E3 ubiquitin-protein ligase complex which mediates the ubiquitination and subsequent proteasomal degradation of target proteins involved in cell cycle progression, signal transduction and transcription. Specifically recognizes phosphorylated CDKN1B/p27kip and is involved in regulation of G1/S transition. Degradation of CDKN1B/p27kip also requires CKS1. Recognizes target proteins ORC1, CDT1, RBL2, KMT2A/MLL1, CDK9, RAG2, FOXO1, UBP43, and probably MYC, TOB1 and TAL1. Degradation of TAL1 also requires STUB1. Recognizes CDKN1A in association with CCNE1 or CCNE2 and CDK2. Promotes ubiquitination and destruction of CDH1 in a CK1-Dependent Manner, thereby regulating cell migration.